# References for The TMEM45A (TMEM45A) Family (TC 8.A.253)

Flamant, L., E. Roegiers, M. Pierre, A. Hayez, C. Sterpin, O. De Backer, T. Arnould, Y. Poumay, and C. Michiels. (2012). TMEM45A is essential for hypoxia-induced chemoresistance in breast and liver cancer cells. BMC Cancer 12: 391.
Lan, J.Z., Q. Pan, Q. Tao, X. Shi, W.Z. Wang, B.W. Xu, and J.W. Luo. (2020). TMEM45A is involved in renal fibrosis in rats by regulating Jagged1/Notch pathway. Front Biosci (Landmark Ed) 25: 593-605.
Schmit, K., J.W. Chen, S. Ayama-Canden, M. Fransolet, L. Finet, C. Demazy, L. D'Hondt, C. Graux, and C. Michiels. (2019). Characterization of the role of TMEM45A in cancer cell sensitivity to cisplatin. Cell Death Dis 10: 919.
Verma, A., P. Somvanshi, S. Haque, B. Rathi, and S. Sharda. (2019). Association of Inflammatory Bowel Disease with Arthritis: Evidence from In Silico Gene Expression Patterns and Network Topological Analysis. Interdiscip Sci 11: 387-396.
Weiner, C., I. Hecht, A. Kotlyar, N. Shoshany, D. Zadok, U. Elbaz, F. Segev, A. Maytal, Y. Hachmo, C. Michiels, O. De Backer, N. Shomron, A. Einan-Lifshitz, and E. Pras. (2021). Association of Variants in TMEM45A With Keratoglobus. JAMA Ophthalmol 139: 1089-1095.
Zhang, L., F. Wu, and J. Zhao. (2020). Transmembrane protein 45A regulates the proliferation, migration, and invasion of glioma cells through nuclear factor kappa-B. Anticancer Drugs 31: 900-907.